Possible Homo sapiens genes, matched automatically to the figure's text: BAK1, RAB27A, PNPLA4, ATP8A2, WDTC1, MAP2K4, MAP2K6

Caption: The signaling pathways of four sulfated peptides. (A) The PSK signaling pathway regulates plant growth, development, and fruit ripening. (B) The interaction between PSYs and PSYR governs the regulation of root elongation. (C) CIFs interact with the CSOs-BAK1 co-receptor to modulate the formation of the plant’s Casparian strip, pollen wall development, and embryonic cuticle formation. (D) The RGF signaling pathway modulates root meristem development and elongation
Paper: Small Peptides: Orchestrators of Plant Growth and Developmental Processes. Shuaiqi Lu, et al. Int J Mol Sci. 2024 Jul;25(14). PMC11276966, F3
Pathway figure: Signaling pathways of four sulfated peptides
